MNXR175404: arachidonoyl-specific diacylglycerol kinase

Reaction: L-PHOSPHATIDATE (MNXM1107832) + H(+) (MNXM1) + ADP (MNXM40333) = DIACYLGLYCEROL (MNXM1108365) + ATP (MNXM3)
Mass and charge balanced.
Compounds:
- L-PHOSPHATIDATE (MNXM1107832; seedM:cpd27368), C5H5O8P*2, charge -2, SMILES [*]C(=O)OC[C@H](COP(=O)([O-])[O-])OC([*])=O
- H(+) (MNXM1; mnx:PROTON), H, charge 1, SMILES [H+]
- ADP (MNXM40333; chebi:456216), C10H12N5O10P2, charge -3, SMILES NC1=NC=NC2=C1N=CN2[C@@H]1O[C@H](COP(=O)([O-])OP(=O)([O-])[O-])[C@@H](O)[C@H]1O
- DIACYLGLYCEROL (MNXM1108365; seedM:cpd26855), C5H6O5*2, charge 0, SMILES [*]C(=O)OCC(CO)OC([*])=O
- ATP (MNXM3; chebi:30616), C10H12N5O13P3, charge -4, SMILES NC1=NC=NC2=C1N=CN2[C@@H]1O[C@H](COP(=O)([O-])OP(=O)([O-])OP(=O)([O-])[O-])[C@@H](O)[C@H]1O
EC numbers: 2.7.1.107 (diacylglycerol kinase (ATP))

The same reaction in each source database:
- ModelSEED rxn19470 (arachidonoyl-specific diacylglycerol kinase; 1,2-diacylglycerol kinase (ambiguous); 1,2-diacylglycerol kinase (phosphorylating) (ambiguous); ATP:1,2-diacyl-sn-glycerol 3-phosphotransferase; ATP:1,2-diacylglycerol 3-phosphotransferase; ATP:diacylglycerol phosphotransferase; DG kinase (ambiguous); DGK (ambiguous); DIACYLGLYKIN-RXN.c; diacylglycerol kinase (ATP dependent); diacylglycerol:ATP kinase; diglyceride kinase (ambiguous); sn-1,2-diacylglycerol kinase (ambiguous)): ATP + DIACYLGLYCEROL = ADP + H+ + L-PHOSPHATIDATE
- ModelSEED rxn19471 (arachidonoyl-specific diacylglycerol kinase; 1,2-diacylglycerol kinase (ambiguous); 1,2-diacylglycerol kinase (phosphorylating) (ambiguous); ATP:1,2-diacyl-sn-glycerol 3-phosphotransferase; ATP:1,2-diacylglycerol 3-phosphotransferase; ATP:diacylglycerol phosphotransferase; DG kinase (ambiguous); DGK (ambiguous); DIACYLGLYKIN-RXN.e; diacylglycerol kinase (ATP dependent); diacylglycerol:ATP kinase; diglyceride kinase (ambiguous); sn-1,2-diacylglycerol kinase (ambiguous)): ATP + DIACYLGLYCEROL = ADP + H+ + L-PHOSPHATIDATE
